Regulated entity: PRKACB
Type: protein
Organism: Homo sapiens
Identifier: P22694
Protein name: cAMP-dependent protein kinase catalytic subunit beta

Curated causal relations that act on it:
1. PRKAR1A (cAMP-dependent protein kinase type I-alpha regulatory subunit) down-regulates the activity of PRKACB by binding.
  Evidence (PMID 26687711; Homo sapiens): Inactive PKA exists as a holoenzyme, comprised of two regulatory (R) subunits and two catalytic subunits . In the presence of cAMP, the holoenzyme becomes active by binding two cAMP molecules cooperatively to each R subunit, resulting in a conformational change in the R subunits, thus releasing the two C subunits to phosphorylate downstream targets
2. PRKAR1B (cAMP-dependent protein kinase type I-beta regulatory subunit) down-regulates the activity of PRKACB by binding.
  Evidence (PMID 26687711; Homo sapiens): Inactive PKA exists as a holoenzyme, comprised of two regulatory (R) subunits and two catalytic subunits . In the presence of cAMP, the holoenzyme becomes active by binding two cAMP molecules cooperatively to each R subunit, resulting in a conformational change in the R subunits, thus releasing the two C subunits to phosphorylate downstream targets
3. PRKAR2A (cAMP-dependent protein kinase type II-alpha regulatory subunit) down-regulates the activity of PRKACB by binding.
  Evidence (PMID 26687711; Homo sapiens): Inactive PKA exists as a holoenzyme, comprised of two regulatory (R) subunits and two catalytic subunits . In the presence of cAMP, the holoenzyme becomes active by binding two cAMP molecules cooperatively to each R subunit, resulting in a conformational change in the R subunits, thus releasing the two C subunits to phosphorylate downstream targets
4. PRKAR2B (cAMP-dependent protein kinase type II-beta regulatory subunit) down-regulates the activity of PRKACB by binding.
  Evidence (PMID 26687711; Homo sapiens): Inactive PKA exists as a holoenzyme, comprised of two regulatory (R) subunits and two catalytic subunits . In the presence of cAMP, the holoenzyme becomes active by binding two cAMP molecules cooperatively to each R subunit, resulting in a conformational change in the R subunits, thus releasing the two C subunits to phosphorylate downstream targets
5. 3-(1-methyl-3-indolyl)-4-[1-[1-(2-pyridinylmethyl)-4-piperidinyl]-3-indolyl]pyrrole-2,5-dione (chemical) down-regulates the activity of PRKACB by chemical inhibition.
  Evidence (PMID 22037378; in vitro): Our data set represents the most detailed comprehensive assessment of the reactivity of known and clinical kinase inhibitors across the kinome published to date.   The data also show that for at least 15 of the 27 kinases that are the primary, intended targets for the compounds tested and that are represented in the assay panel, selective inhibitors, as assessed by both absolute selectivity across the kinome and selectivity relative to the primary target, are among the 72 tested here.
6. Ruboxistaurin (chemical) down-regulates the activity of PRKACB by chemical inhibition.
  Evidence (PMID 22037378; in vitro): Our data set represents the most detailed comprehensive assessment of the reactivity of known and clinical kinase inhibitors across the kinome published to date.   The data also show that for at least 15 of the 27 kinases that are the primary, intended targets for the compounds tested and that are represented in the assay panel, selective inhibitors, as assessed by both absolute selectivity across the kinome and selectivity relative to the primary target, are among the 72 tested here.